Compound: alpha-D-Glucose 6-phosphate
KEGG compound C00668

Properties
  Formula: C6H13O9P
  Exact mass: 260.0297
  Mol weight: 260.14

Reactions
  D-Glucose 1-phosphate <=> alpha-D-Glucose 6-phosphate (R00959, EC 5.4.2.2, 5.4.2.5)
  ATP + alpha-D-Glucose <=> ADP + alpha-D-Glucose 6-phosphate (R01786, EC 2.7.1.1, 2.7.1.2)
  alpha-D-Glucose 6-phosphate + H2O <=> alpha-D-Glucose + Orthophosphate (R01788, EC 3.1.3.9)
  Polyphosphate + alpha-D-Glucose <=> Polyphosphate + alpha-D-Glucose 6-phosphate (R02189, EC 2.7.1.63)
  UDP-glucose + alpha-D-Glucose 6-phosphate <=> UDP + alpha,alpha'-Trehalose 6-phosphate (R02737, EC 2.4.1.15)
  Protein N(pi)-phospho-L-histidine + D-Glucose <=> Protein histidine + alpha-D-Glucose 6-phosphate (R02738, EC 2.7.1.199)
  alpha-D-Glucose 6-phosphate <=> beta-D-Glucose 6-phosphate (R02739, EC 5.1.3.15, 5.3.1.9)
  alpha-D-Glucose 6-phosphate <=> beta-D-Fructose 6-phosphate (R02740, EC 5.3.1.9)
  Sucrose 6'-phosphate + H2O <=> beta-D-Fructose + alpha-D-Glucose 6-phosphate (R06102, EC 3.2.1.26)
  UDP-D-glucose + alpha-D-Glucose 6-phosphate <=> UDP + Trehalose 6-phosphate (R06226, EC 2.4.1.15)
  alpha-D-Glucose + ADP <=> alpha-D-Glucose 6-phosphate + AMP (R09085, EC 2.7.1.147)
  alpha-D-Glucose 6-phosphate <=> D-Fructose 6-phosphate (R13199, EC 5.3.1.9)

Pathways
  Glycolysis / Gluconeogenesis (map00010)
  Pentose phosphate pathway (map00030)
  Galactose metabolism (map00052)
  Amino sugar and nucleotide sugar metabolism (map00520)
  Biosynthesis of plant secondary metabolites (map01060)
  Biosynthesis of phenylpropanoids (map01061)
  Biosynthesis of alkaloids derived from shikimate pathway (map01063)
  Biosynthesis of alkaloids derived from ornithine, lysine and nicotinic acid (map01064)
  Biosynthesis of alkaloids derived from histidine and purine (map01065)
  Biosynthesis of alkaloids derived from terpenoid and polyketide (map01066)
  Biosynthesis of plant hormones (map01070)
  Metabolic pathways (map01100)
  Biosynthesis of secondary metabolites (map01110)
  Microbial metabolism in diverse environments (map01120)
  Carbon metabolism (map01200)
  Biosynthesis of cofactors (map01240)
  Biosynthesis of nucleotide sugars (map01250)
  AMPK signaling pathway (map04152)
  Glucagon signaling pathway (map04922)

Modules
  Glycolysis (Embden-Meyerhof pathway), glucose => pyruvate (M00001)
  Pentose phosphate pathway (Pentose phosphate cycle) (M00004)
  UDP-Glc biosynthesis, Glc => UDP-Glc (M00549)

Networks
  N-Glycan biosynthesis (nt06015)
  Glycogen metabolism (nt06017)

Cross-references
  PubChem: 3937
  ChEBI: 17665
  PDB-CCD: G6P[PDBj]
  J-GLOBAL: J40.066A
